Pathway: lipid IV(A) biosynthesis
Organism: Rhodopseudomonas palustris (strain BisB5)

Class: Glycolipid biosynthesis

Sub-pathway: lipid IV(A) from (3R)-3-hydroxytetradecanoyl-[acyl-carrier-protein] and UDP-N-acetyl-alpha-D-glucosamine
Step 6 of 6: Tetraacyldisaccharide 4'-kinase, gene lpxK (RPD_4108), UniProt Q131B2, EC 2.7.1.130
  a lipid A disaccharide + ATP = a lipid IVA + ADP + H(+) [RHEA:67840]
  Function: Transfers the gamma-phosphate of ATP to the 4'-position of a tetraacyldisaccharide 1-phosphate intermediate (termed DS-1-P) to form tetraacyldisaccharide 1,4'-bis-phosphate (lipid IVA).
  Evidence for the pathway: by sequence model
